Mutation enrichment of Nectin adhesion pathway
Pathway Based Analysis of Mutation Data Is Efficient for Scoring Target Cancer Drugs. Marianna A. Zolotovskaia, et al. Front Pharmacol. 2019;10:1. PMC6351482, Figure 4

Mutation enrichment of Nectin adhesion pathway. The pathway is targeted by Idelalisib. The pathway structure is taken from the NCI database (Schaefer et al., ). The mutation burden was visualized using Oncobox pathway plot tool. The color scale reflects mutation levels of the corresponding nodes on the pathway graph. The green arrows indicate activation, red arrow—inhibition, bold black arrow indicates molecular target of Idelalisib.

Text mining of the figure suggests these Homo sapiens genes: RAP1B, RAP1A, PVR, PDGFB, PDGFRB, F11R, CDH1, CTNNA1, CTNNB1, PTPRM, CLDN1, PIK3CA, PIP5K1C, TLN1, ITGB3, ITGAV, PTK2, SRC, VAV2, CRK, FARP2, RAC1, RAPGEF1, IQGAP1, CDC42
